geraniol and geranial biosynthesis

Organisms with evidence: Ocimum basilicum, Zea mays, Camptotheca acuminata, Perilla frutescens, Camphora tenuipilis, Perilla frutescens var. hirtella
Source: MetaCyc

Reactions in order:
1. geranyl diphosphate + H2O => geraniol + diphosphate (EC 3.1.7.11; RXN-8618)
   enzyme: geraniol synthase [Ocimum basilicum], encoded by GES (Q6USK1); activated by Mn2+
   enzyme: geraniol synthase [Zea mays], encoded by TPS1 (GRMZM2G049538)
   enzyme: geraniol synthase [Camptotheca acuminata], encoded by GES (A0A109P1X1); cofactors: Mg2+, Mn2+
   enzyme: P-geraniol synthase [Perilla frutescens], encoded by PfTps-PL (Q308N0)
   enzyme: geraniol synthase [Cinnamomum tenuipile], encoded by GES (Q8GUE4); cofactors: Mn2+, Mg2+
   enzyme: C-geranial synthase [Perilla citriodora], encoded by PcTps-C (Q4JHG3); cofactors: Mg2+
2. geraniol + NADP+ => geranial + NADPH + H+ (EC 1.1.1.183; GERANIOL-DEHYDROGENASE-RXN)
   enzyme: geraniol dehydrogenase [Ocimum basilicum], encoded by CAD1 (Q2KNL5); cofactors: NADP+
   enzyme: geraniol dehydrogenase [Ocimum basilicum], encoded by GEDH1 (Q2KNL6); cofactors: NADP+; inhibited by Zn2+ (competitive)
3. geranial <=> neral (RXN-9193; spontaneous)

Genes (6): GES, TPS1, PfTps-PL, PcTps-C, CAD1, GEDH1

Identifier: PWY-5829
Synonyms: citral biosynthesis
Pathway class: Monoterpenoid Biosynthesis
Linked pathways: geraniol -> geranyl acetate biosynthesis; geranyl diphosphate -> geranyl diphosphate biosynthesis
Expected taxonomic range: Viridiplantae
Expected taxonomic range: Viridiplantae
